maltose/maltodextrin transport system permease protein
KEGG ortholog K10109
Symbol: malF

[Pathways]
  ABC transporters (map02010)

[Functional classification]
  KEGG Orthology (KO) > Brite Hierarchies > Protein families: signaling and cellular processes > Transporters
  Transporters > ABC transporters, prokaryotic type > Saccharide, polyol, and lipid transporters > Maltose/maltodextrin transporter

[Genes in model organisms]
  Escherichia coli K-12 MG1655: malF

[Cross-references]
  COG: COG1175
  TC: 3.A.1.1.1 3.A.1.1.22

[References]
  Schneider E. ABC transporters catalyzing carbohydrate uptake. Res Microbiol 152:303-10 (2001) doi:10.1016/S0923-2508(01)01201-3
  Bedouelle H and Hofnung M. A DNA sequence containing the control regions of the malEFG and malK-lamB operons in Escherichia coli K12. Mol Gen Genet 185:82-7 (1982) PMID:6283312
  Schneider E et al. Completion of the nucleotide sequence of the 'maltose B' region in Salmonella typhimurium: the high conservation of the malM gene suggests a selected physiological role for its product. Biochim Biophys Acta 1129:223-7 (1992) PMID:1730061
  Gilson E et al. malM, a new gene of the maltose regulon in Escherichia coli K12. I. malM is the last gene of the malK-lamB operon and encodes a periplasmic protein. J Mol Biol 191:303-11 (1986) PMID:2434655
  Szmelcman S et al. Maltose transport in Escherichia coli K12. A comparison of transport kinetics in wild-type and lambda-resistant mutants as measured by fluorescence quenching. Eur J Biochem 65:13-9 (1976) PMID:776623
